Ortholog: intracellular protein transport protein USO1
KEGG ortholog K20361
Symbol: USO1

[Functional classification]
  KEGG Orthology (KO) > Brite Hierarchies > Protein families: genetic information processing > Membrane trafficking
  Membrane trafficking > Endoplasmic reticulum (ER) - Golgi transport > Forward pathways > Rab associated proteins

[Genes in model organisms]
  Saccharomyces cerevisiae (budding yeast): USO1
  Schizosaccharomyces pombe (fission yeast): uso1

[References]
  Nakajima H et al. A cytoskeleton-related gene, uso1, is required for intracellular protein transport in Saccharomyces cerevisiae. J Cell Biol 113:245-60 (1991) PMID:2010462
